A KEGG ortholog group

Pathways:
- TGF-beta signaling pathway (map04350)

Diseases:
- Holoprosencephaly (H00267)

Functional classification:
- KEGG Orthology (KO) > Brite Hierarchies > Protein families: genetic information processing > Transcription factors
- Transcription factors > Eukaryotic type > Helix-turn-helix > Homeo domain TALE

Name of this ortholog: homeobox protein TGIF1
KEGG ortholog K19383
Symbol: TGIF1

Genes in model organisms:
- Homo sapiens (human): TGIF1
- Mus musculus (house mouse): Tgif1
- Drosophila melanogaster (fruit fly): achi, vis
- Rattus norvegicus (rat): Tgif1
- Danio rerio (zebrafish): tgif1

References:
- Bertolino E et al. A novel homeobox protein which recognizes a TGT core and functionally interferes with a retinoid-responsive motif. J Biol Chem 270:31178-88 (1995) PMID:8537382
- Wotton D et al. A Smad transcriptional corepressor. Cell 97:29-39 (1999) doi:10.1016/S0092-8674(00)80712-6
